Organism: Polaromonas sp. (strain JS666 / ATCC BAA-500)

Member: Elongation factor P, gene efp (Bpro_3074), UniProt Q128Q4
  Location: Cytoplasm
  Function: Involved in peptide bond synthesis. Stimulates efficient translation and peptide-bond synthesis on native or reconstituted 70S ribosomes in vitro. Probably functions indirectly by altering the affinity of the ribosome for aminoacyl-tRNA, thus increasing their reactivity as acceptors for peptidyl transferase.
  Evidence for the pathway: by sequence model

Pathway: polypeptide chain elongation (protein biosynthesis) in Polaromonas sp. (strain JS666 / ATCC BAA-500).
